di-homo-gamma-linolenate metabolites biosynthesis
Source: HumanCyc, through Pathway Commons. Organism: Homo sapiens.
Genes (1): CBR1
Small molecules (15): 13,14-Dihydro PGE1; 13,14-dihydro-15-keto-PGF1alpha(1-); 13,14-dihydro-15-oxoprostaglandin E1(1-); 15(S)-HETrE; 15-dehydro-prostaglandin E1(1-); 15-ketoprostaglandin F1alpha(1-); acceptor; all-cis-icosa-8,11,14-trienoate; glutathionate(1-); glutathione disulfide(2-); hydrogen donor; prostaglandin D1(1-); prostaglandin E1(1-); prostaglandin F1alpha (1-); prostaglandin H1(1-)
Pathway Commons derived these pairs by rule from the database's reactions. Any PMIDs belong to those reactions, and may not test the pair.

Relations between its molecules:
- prostaglandin E1(1-) is consumed under control of CBR1.
- 13,14-dihydro-15-oxoprostaglandin E1(1-) is used to produce 13,14-Dihydro PGE1.
- prostaglandin F1alpha (1-) is used to produce 15-ketoprostaglandin F1alpha(1-).
- hydrogen donor is used to produce acceptor [PMID 3107223, 3931955, 6406469, 9378846, 10027795, 11050152 and 4 more]; prostaglandin H1(1-).
- prostaglandin E1(1-) is used to produce 15-dehydro-prostaglandin E1(1-).
- Each of 15-dehydro-prostaglandin E1(1-), prostaglandin D1(1-) is used to produce 13,14-dihydro-15-oxoprostaglandin E1(1-).
- glutathionate(1-) is used to produce glutathione disulfide(2-) [PMID 31912, 237878, 807573, 932033, 1569062, 2501828 and 29 more]; 15(S)-HETrE.
- all-cis-icosa-8,11,14-trienoate is used to produce acceptor, prostaglandin H1(1-).
- 15-ketoprostaglandin F1alpha(1-) is used to produce 13,14-dihydro-15-keto-PGF1alpha(1-).
- prostaglandin H1(1-) is used to produce prostaglandin D1(1-), prostaglandin E1(1-), prostaglandin F1alpha (1-).
- CBR1 controls production of 15-dehydro-prostaglandin E1(1-).
- hydrogen donor reacts with all-cis-icosa-8,11,14-trienoate.